Text mining of the figure suggests these Homo sapiens genes: TRPM5, CALHM1, CALHM3

Caption: Bitter Taste Signaling Pathway. Canonical GPCR bitter taste receptor (T2R) signaling in type II taste bud cells as described in text
Paper: A deadly taste: linking bitter taste receptors and apoptosis. Zoey A. Miller, et al. Apoptosis. 2025 Feb 20;30(3-4). PMC11946974, F1
Pathway figure: Bitter Taste Signaling Pathway
